VPS26B (Homo sapiens): relations recorded in Comparative Toxicogenomics Database
This database curates links between chemicals and genes. Its gene-to-gene pairs are inferred by rule, often only because both genes are linked to the same chemical, so the cited papers may not show a direct effect.

VPS26B is affected by Arsenic [PMID 25304211]; CGP 52608 [PMID 28238834]; N(alpha)-methyl-L-tryptophan [PMID 31054353]; aflatoxin B1 [PMID 27153756]; atrazine [PMID 22378314]; benzo[a]pyrene [PMID 26238291]; bisphenol A [PMID 34186270]; bisphenol F [PMID 34186270]; caffeine [PMID 35688186]; coumarin [PMID 35688186]; diazinon [PMID 22964155]; fulvestrant [PMID 31601247]; ozone [PMID 35430440]; sodium arsenite [PMID 30528433]; uranium atom [PMID 15672453]; valproic acid [PMID 29154799].
VPS26B is in a complex with RORA.